Regulon: FabR regulon
Species: Shewanella denitrificans OS217
Database: RegPrecise 3
Biological process: Fatty acid biosynthesis
Effector: Unsaturated acyl-ACP; Unsaturated acyl-CoA
Regulator family: TetR
Regulator locus tag: Sden_0230
Regulog: FabR - Shewanellaceae
Regulator type: Transcription factor
Regulation mode: repressor
Size: 7 genes in 6 operons
Method: comparative genomics reconstruction; positions are relative to the first gene's start codon

Regulated operons:
Operon OLE1
  Site: AGCTTACAGATGTACGCT at -41 (score 6.2)
  OLE1 (Sden_0229): Fatty acid desaturase (EC 1.14.19.1)
Operon lcfE
  Site: CAGGTACAAGTGTAAGCT at -32 (score 4.6)
  lcfE (Sden_0072): Long-chain-fatty-acid--CoA ligase (EC 6.2.1.3)
Operon plsC-rraB
  Site: AGCGTACATATGTAAACA at -80 (score 4.9)
  plsC (Sden_0530): 1-acyl-sn-glycerol-3-phosphate acyltransferase (EC 2.3.1.51)
  rraB (Sden_0531): Ribonuclease E inhibitor RraB
Operon fabR
  Site: AGCGTACATCTGTAAGCT at -121 (score 6.2)
  fabR (Sden_0230): Unsaturated fatty acid biosythesis repressor FabR, TetR family
Operon fabA
  Site: AGCGTACACCTGTTCGCT at -60 (score 6.3)
  fabA (Sden_2465): 3-hydroxydecanoyl-[acyl-carrier-protein] dehydratase (EC 4.2.1.60)
Operon hylII
  Site: AGCTTACACGCGTACGCT at -84 (score 5.9)
  hylII (Sden_1768): COG1272: Predicted membrane protein hemolysin III homolog
